One subsystem of rhto, a genome-scale metabolic model of Rhodotorula toruloides: 279 reactions and 30 genes (part 3 of 3).

176. PA phosphatase (1-18:0, 2-18:1), ER membrane, EC 3.1.3.4
   H2O + phosphatidate (1-18:0, 2-18:1) -> phosphate + diglyceride (1-18:0, 2-18:1)  (endoplasmic reticulum membrane)
   Genes: RHTO_04894
   Note: Included by getModelFromHomology

177. diacylglycerol acyltransferase (1-18:0, 2-18:1, 3-16:0), ER membrane, EC 2.3.1.20, 2.3.1.22, 2.3.1.26
   palmitoyl-CoA + diglyceride (1-18:0, 2-18:1) -> CoA + triglyceride (1-18:0, 2-18:1, 3-16:0)  (endoplasmic reticulum membrane)
   Genes: RHTO0S_04e04720g or RHTO_00726 or RHTO_01962
   Note: Included by getModelFromHomology

178. diacylglycerol acyltransferase (1-18:0, 2-18:1, 3-16:1), ER membrane, EC 2.3.1.20, 2.3.1.22, 2.3.1.26
   palmitoleoyl-CoA(4-) + diglyceride (1-18:0, 2-18:1) -> CoA + triglyceride (1-18:0, 2-18:1, 3-16:1)  (endoplasmic reticulum membrane)
   Genes: RHTO0S_04e04720g or RHTO_00726 or RHTO_01962
   Note: Included by getModelFromHomology

179. diacylglycerol acyltransferase (1-18:0, 2-18:1, 3-18:0), ER membrane, EC 2.3.1.20, 2.3.1.22, 2.3.1.26
   stearoyl-CoA + diglyceride (1-18:0, 2-18:1) -> CoA + triglyceride (1-18:0, 2-18:1, 3-18:0)  (endoplasmic reticulum membrane)
   Genes: RHTO0S_04e04720g or RHTO_00726 or RHTO_01962
   Note: Included by getModelFromHomology

180. diacylglycerol acyltransferase (1-18:0, 2-18:1, 3-18:1), ER membrane, EC 2.3.1.20, 2.3.1.22, 2.3.1.26
   oleoyl-CoA + diglyceride (1-18:0, 2-18:1) -> CoA + triglyceride (1-18:0, 2-18:1, 3-18:1)  (endoplasmic reticulum membrane)
   Genes: RHTO0S_04e04720g or RHTO_00726 or RHTO_01962
   Note: Included by getModelFromHomology

181. glycerol-3-phosphate acyltransferase (18:1), ER membrane, EC 2.3.1.15, 2.3.1.42
   oleoyl-CoA + glycerol 3-phosphate -> CoA + 1-acyl-sn-glycerol 3-phosphate (18:1)  (endoplasmic reticulum membrane)
   Genes: RHTO_03058
   Note: Included by getModelFromHomology

182. 1-acyl-sn-glycerol-3-phosphate acyltransferase (1-18:1, 2-16:1), ER membrane, EC 2.3.1.23, 2.3.1.51
   palmitoleoyl-CoA(4-) + 1-acyl-sn-glycerol 3-phosphate (18:1) -> CoA + phosphatidate (1-18:1, 2-16:1)  (endoplasmic reticulum membrane)
   Genes: RHTO_05332
   Note: Included by getModelFromHomology

183. PA phosphatase (1-18:1, 2-16:1), ER membrane, EC 3.1.3.4
   H2O + phosphatidate (1-18:1, 2-16:1) -> phosphate + diglyceride (1-18:1, 2-16:1)  (endoplasmic reticulum membrane)
   Genes: RHTO_04894
   Note: Included by getModelFromHomology

184. diacylglycerol acyltransferase (1-18:1, 2-16:1, 3-16:0), ER membrane, EC 2.3.1.20, 2.3.1.22, 2.3.1.26
   palmitoyl-CoA + diglyceride (1-18:1, 2-16:1) -> CoA + triglyceride (1-18:1, 2-16:1, 3-16:0)  (endoplasmic reticulum membrane)
   Genes: RHTO0S_04e04720g or RHTO_00726 or RHTO_01962
   Note: Included by getModelFromHomology

185. diacylglycerol acyltransferase (1-18:1, 2-16:1, 3-16:1), ER membrane, EC 2.3.1.20, 2.3.1.22, 2.3.1.26
   palmitoleoyl-CoA(4-) + diglyceride (1-18:1, 2-16:1) -> CoA + triglyceride (1-18:1, 2-16:1, 3-16:1)  (endoplasmic reticulum membrane)
   Genes: RHTO0S_04e04720g or RHTO_00726 or RHTO_01962
   Note: Included by getModelFromHomology

186. diacylglycerol acyltransferase (1-18:1, 2-16:1, 3-18:0), ER membrane, EC 2.3.1.20, 2.3.1.22, 2.3.1.26
   stearoyl-CoA + diglyceride (1-18:1, 2-16:1) -> CoA + triglyceride (1-18:1, 2-16:1, 3-18:0)  (endoplasmic reticulum membrane)
   Genes: RHTO0S_04e04720g or RHTO_00726 or RHTO_01962
   Note: Included by getModelFromHomology

187. diacylglycerol acyltransferase (1-18:1, 2-16:1, 3-18:1), ER membrane, EC 2.3.1.20, 2.3.1.22, 2.3.1.26
   oleoyl-CoA + diglyceride (1-18:1, 2-16:1) -> CoA + triglyceride (1-18:1, 2-16:1, 3-18:1)  (endoplasmic reticulum membrane)
   Genes: RHTO0S_04e04720g or RHTO_00726 or RHTO_01962
   Note: Included by getModelFromHomology

188. 1-acyl-sn-glycerol-3-phosphate acyltransferase (1-18:1, 2-18:1), ER membrane, EC 2.3.1.23, 2.3.1.51
   oleoyl-CoA + 1-acyl-sn-glycerol 3-phosphate (18:1) -> CoA + phosphatidate (1-18:1, 2-18:1)  (endoplasmic reticulum membrane)
   Genes: RHTO_05332 or RHTO_06718
   Note: Included by getModelFromHomology

189. PA phosphatase (1-18:1, 2-18:1), ER membrane, EC 3.1.3.4
   H2O + phosphatidate (1-18:1, 2-18:1) -> phosphate + diglyceride (1-18:1, 2-18:1)  (endoplasmic reticulum membrane)
   Genes: RHTO_04894
   Note: Included by getModelFromHomology

190. diacylglycerol acyltransferase (1-18:1, 2-18:1, 3-16:0), ER membrane, EC 2.3.1.20, 2.3.1.22, 2.3.1.26
   palmitoyl-CoA + diglyceride (1-18:1, 2-18:1) -> CoA + triglyceride (1-18:1, 2-18:1, 3-16:0)  (endoplasmic reticulum membrane)
   Genes: RHTO0S_04e04720g or RHTO_00726 or RHTO_01962
   Note: Included by getModelFromHomology

191. diacylglycerol acyltransferase (1-18:1, 2-18:1, 3-16:1), ER membrane, EC 2.3.1.20, 2.3.1.22, 2.3.1.26
   palmitoleoyl-CoA(4-) + diglyceride (1-18:1, 2-18:1) -> CoA + triglyceride (1-18:1, 2-18:1, 3-16:1)  (endoplasmic reticulum membrane)
   Genes: RHTO0S_04e04720g or RHTO_00726 or RHTO_01962
   Note: Included by getModelFromHomology

192. diacylglycerol acyltransferase (1-18:1, 2-18:1, 3-18:0), ER membrane, EC 2.3.1.20, 2.3.1.22, 2.3.1.26
   stearoyl-CoA + diglyceride (1-18:1, 2-18:1) -> CoA + triglyceride (1-18:1, 2-18:1, 3-18:0)  (endoplasmic reticulum membrane)
   Genes: RHTO0S_04e04720g or RHTO_00726 or RHTO_01962
   Note: Included by getModelFromHomology

193. diacylglycerol acyltransferase (1-18:1, 2-18:1, 3-18:1), ER membrane, EC 2.3.1.20, 2.3.1.22, 2.3.1.26
   oleoyl-CoA + diglyceride (1-18:1, 2-18:1) -> CoA + triglyceride (1-18:1, 2-18:1, 3-18:1)  (endoplasmic reticulum membrane)
   Genes: RHTO0S_04e04720g or RHTO_00726 or RHTO_01962
   Note: Included by getModelFromHomology

194. dihydroxyacetone phosphate acyltransferase (16:0), ER membrane, EC 2.3.1.15, 2.3.1.42
   palmitoyl-CoA + dihydroxyacetone phosphate -> CoA + acylglycerone phosphate (16:0)  (endoplasmic reticulum membrane)
   Genes: RHTO_03058
   Note: Included by getModelFromHomology

195. dihydroxyacetone phosphate acyltransferase (16:1), ER membrane, EC 2.3.1.15, 2.3.1.42
   palmitoleoyl-CoA(4-) + dihydroxyacetone phosphate -> CoA + acylglycerone phosphate (16:1)  (endoplasmic reticulum membrane)
   Genes: RHTO_03058
   Note: Included by getModelFromHomology

196. dihydroxyacetone phosphate acyltransferase (18:0), ER membrane, EC 2.3.1.15, 2.3.1.42
   stearoyl-CoA + dihydroxyacetone phosphate -> CoA + acylglycerone phosphate (18:0)  (endoplasmic reticulum membrane)
   Genes: RHTO_03058
   Note: Included by getModelFromHomology

197. dihydroxyacetone phosphate acyltransferase (18:1), ER membrane, EC 2.3.1.15, 2.3.1.42
   oleoyl-CoA + dihydroxyacetone phosphate -> CoA + acylglycerone phosphate (18:1)  (endoplasmic reticulum membrane)
   Genes: RHTO_03058
   Note: Included by getModelFromHomology

198. glycerol-3-phosphate acyltransferase (16:0), lipid particle, EC 2.3.1.15, 2.3.1.42
   glycerol 3-phosphate + palmitoyl-CoA -> CoA + 1-acyl-sn-glycerol 3-phosphate (16:0)  (lipid particle)
   Genes: RHTO_03058
   Note: Included by getModelFromHomology

199. 1-acyl-sn-glycerol-3-phosphate acyltransferase (1-16:0, 2-18:1), lipid particle, EC 2.3.1.51, 3.1.1.3
   oleoyl-CoA + 1-acyl-sn-glycerol 3-phosphate (16:0) -> CoA + phosphatidate (1-16:0, 2-18:1)  (lipid particle)
   Genes: RHTO_06718
   Note: Included by getModelFromHomology

200. glycerol-3-phosphate acyltransferase (16:1), lipid particle, EC 2.3.1.15, 2.3.1.42
   glycerol 3-phosphate + palmitoleoyl-CoA(4-) -> CoA + 1-acyl-sn-glycerol 3-phosphate (16:1)  (lipid particle)
   Genes: RHTO_03058
   Note: Included by getModelFromHomology

201. 1-acyl-sn-glycerol-3-phosphate acyltransferase (1-16:1, 2-18:1), lipid particle, EC 2.3.1.51, 3.1.1.3
   oleoyl-CoA + 1-acyl-sn-glycerol 3-phosphate (16:1) -> CoA + phosphatidate (1-16:1, 2-18:1)  (lipid particle)
   Genes: RHTO_06718
   Note: Included by getModelFromHomology

202. glycerol-3-phosphate acyltransferase (18:0), lipid particle, EC 2.3.1.15, 2.3.1.42
   glycerol 3-phosphate + stearoyl-CoA -> CoA + 1-acyl-sn-glycerol 3-phosphate (18:0)  (lipid particle)
   Genes: RHTO_03058
   Note: Included by getModelFromHomology

203. 1-acyl-sn-glycerol-3-phosphate acyltransferase (1-18:0, 2-18:1), lipid particle, EC 2.3.1.51, 3.1.1.3
   oleoyl-CoA + 1-acyl-sn-glycerol 3-phosphate (18:0) -> CoA + phosphatidate (1-18:0, 2-18:1)  (lipid particle)
   Genes: RHTO_06718
   Note: Included by getModelFromHomology

204. glycerol-3-phosphate acyltransferase (18:1), lipid particle, EC 2.3.1.15, 2.3.1.42
   glycerol 3-phosphate + oleoyl-CoA -> CoA + 1-acyl-sn-glycerol 3-phosphate (18:1)  (lipid particle)
   Genes: RHTO_03058
   Note: Included by getModelFromHomology

205. 1-acyl-sn-glycerol-3-phosphate acyltransferase (1-18:1, 2-18:1), lipid particle, EC 2.3.1.51, 3.1.1.3
   oleoyl-CoA + 1-acyl-sn-glycerol 3-phosphate (18:1) -> CoA + phosphatidate (1-18:1, 2-18:1)  (lipid particle)
   Genes: RHTO_06718
   Note: Included by getModelFromHomology

206. dihydroxyacetone phosphate acyltransferase (16:0), lipid particle, EC 2.3.1.15, 2.3.1.42
   dihydroxyacetone phosphate + palmitoyl-CoA -> CoA + acylglycerone phosphate (16:0)  (lipid particle)
   Genes: RHTO_03058
   Note: Included by getModelFromHomology

207. dihydroxyacetone phosphate acyltransferase (16:1), lipid particle, EC 2.3.1.15, 2.3.1.42
   dihydroxyacetone phosphate + palmitoleoyl-CoA(4-) -> CoA + acylglycerone phosphate (16:1)  (lipid particle)
   Genes: RHTO_03058
   Note: Included by getModelFromHomology

208. dihydroxyacetone phosphate acyltransferase (18:0), lipid particle, EC 2.3.1.15, 2.3.1.42
   dihydroxyacetone phosphate + stearoyl-CoA -> CoA + acylglycerone phosphate (18:0)  (lipid particle)
   Genes: RHTO_03058
   Note: Included by getModelFromHomology

209. dihydroxyacetone phosphate acyltransferase (18:1), lipid particle, EC 2.3.1.15, 2.3.1.42
   dihydroxyacetone phosphate + oleoyl-CoA -> CoA + acylglycerone phosphate (18:1)  (lipid particle)
   Genes: RHTO_03058
   Note: Included by getModelFromHomology

210. diacylglycerol acyltransferase (1-16:0, 2-18:1, 3-16:0), lipid particle, EC 2.3.1.20, 2.3.1.22
   palmitoyl-CoA + diglyceride (1-16:0, 2-18:1) -> CoA + triglyceride (1-16:0, 2-18:1, 3-16:0)  (lipid particle)
   Genes: RHTO0S_04e04720g or RHTO_01962
   Note: Included by getModelFromHomology

211. diacylglycerol acyltransferase (1-16:1, 2-16:1, 3-16:0), lipid particle, EC 2.3.1.20, 2.3.1.22
   palmitoyl-CoA + diglyceride (1-16:1, 2-16:1) -> CoA + triglyceride (1-16:1, 2-16:1, 3-16:0)  (lipid particle)
   Genes: RHTO0S_04e04720g or RHTO_01962
   Note: Included by getModelFromHomology

212. diacylglycerol acyltransferase (1-16:1, 2-18:1, 3-16:0), lipid particle, EC 2.3.1.20, 2.3.1.22
   palmitoyl-CoA + diglyceride (1-16:1, 2-18:1) -> CoA + triglyceride (1-16:1, 2-18:1, 3-16:0)  (lipid particle)
   Genes: RHTO0S_04e04720g or RHTO_01962
   Note: Included by getModelFromHomology

213. diacylglycerol acyltransferase (1-18:0, 2-16:1, 3-16:0), lipid particle, EC 2.3.1.20, 2.3.1.22
   palmitoyl-CoA + diglyceride (1-18:0, 2-16:1) -> CoA + triglyceride (1-18:0, 2-16:1, 3-16:0)  (lipid particle)
   Genes: RHTO0S_04e04720g or RHTO_01962
   Note: Included by getModelFromHomology

214. diacylglycerol acyltransferase (1-18:0, 2-18:1, 3-16:0), lipid particle, EC 2.3.1.20, 2.3.1.22
   palmitoyl-CoA + diglyceride (1-18:0, 2-18:1) -> CoA + triglyceride (1-18:0, 2-18:1, 3-16:0)  (lipid particle)
   Genes: RHTO0S_04e04720g or RHTO_01962
   Note: Included by getModelFromHomology

215. diacylglycerol acyltransferase (1-18:1, 2-16:1, 3-16:0), lipid particle, EC 2.3.1.20, 2.3.1.22
   palmitoyl-CoA + diglyceride (1-18:1, 2-16:1) -> CoA + triglyceride (1-18:1, 2-16:1, 3-16:0)  (lipid particle)
   Genes: RHTO0S_04e04720g or RHTO_01962
   Note: Included by getModelFromHomology

216. diacylglycerol acyltransferase (1-18:1, 2-18:1, 3-16:0), lipid particle, EC 2.3.1.20, 2.3.1.22
   palmitoyl-CoA + diglyceride (1-18:1, 2-18:1) -> CoA + triglyceride (1-18:1, 2-18:1, 3-16:0)  (lipid particle)
   Genes: RHTO0S_04e04720g or RHTO_01962
   Note: Included by getModelFromHomology

217. diacylglycerol acyltransferase (1-16:0, 2-18:1, 3-16:1), lipid particle, EC 2.3.1.20, 2.3.1.22
   palmitoleoyl-CoA(4-) + diglyceride (1-16:0, 2-18:1) -> CoA + triglyceride (1-16:0, 2-18:1, 3-16:1)  (lipid particle)
   Genes: RHTO0S_04e04720g or RHTO_01962
   Note: Included by getModelFromHomology

218. diacylglycerol acyltransferase (1-16:1, 2-16:1, 3-16:1), lipid particle, EC 2.3.1.20, 2.3.1.22
   palmitoleoyl-CoA(4-) + diglyceride (1-16:1, 2-16:1) -> CoA + triglyceride (1-16:1, 2-16:1, 3-16:1)  (lipid particle)
   Genes: RHTO0S_04e04720g or RHTO_01962
   Note: Included by getModelFromHomology

219. diacylglycerol acyltransferase (1-16:1, 2-18:1, 3-16:1), lipid particle, EC 2.3.1.20, 2.3.1.22
   palmitoleoyl-CoA(4-) + diglyceride (1-16:1, 2-18:1) -> CoA + triglyceride (1-16:1, 2-18:1, 3-16:1)  (lipid particle)
   Genes: RHTO0S_04e04720g or RHTO_01962
   Note: Included by getModelFromHomology

220. diacylglycerol acyltransferase (1-18:0, 2-16:1, 3-16:1), lipid particle, EC 2.3.1.20, 2.3.1.22
   palmitoleoyl-CoA(4-) + diglyceride (1-18:0, 2-16:1) -> CoA + triglyceride (1-18:0, 2-16:1, 3-16:1)  (lipid particle)
   Genes: RHTO0S_04e04720g or RHTO_01962
   Note: Included by getModelFromHomology

221. diacylglycerol acyltransferase (1-18:0, 2-18:1, 3-16:1), lipid particle, EC 2.3.1.20, 2.3.1.22
   palmitoleoyl-CoA(4-) + diglyceride (1-18:0, 2-18:1) -> CoA + triglyceride (1-18:0, 2-18:1, 3-16:1)  (lipid particle)
   Genes: RHTO0S_04e04720g or RHTO_01962
   Note: Included by getModelFromHomology

222. diacylglycerol acyltransferase (1-18:1, 2-16:1, 3-16:1), lipid particle, EC 2.3.1.20, 2.3.1.22
   palmitoleoyl-CoA(4-) + diglyceride (1-18:1, 2-16:1) -> CoA + triglyceride (1-18:1, 2-16:1, 3-16:1)  (lipid particle)
   Genes: RHTO0S_04e04720g or RHTO_01962
   Note: Included by getModelFromHomology

223. diacylglycerol acyltransferase (1-18:1, 2-18:1, 3-16:1), lipid particle, EC 2.3.1.20, 2.3.1.22
   palmitoleoyl-CoA(4-) + diglyceride (1-18:1, 2-18:1) -> CoA + triglyceride (1-18:1, 2-18:1, 3-16:1)  (lipid particle)
   Genes: RHTO0S_04e04720g or RHTO_01962
   Note: Included by getModelFromHomology

224. diacylglycerol acyltransferase (1-16:0, 2-18:1, 3-18:0), lipid particle, EC 2.3.1.20, 2.3.1.22
   stearoyl-CoA + diglyceride (1-16:0, 2-18:1) -> CoA + triglyceride (1-16:0, 2-18:1, 3-18:0)  (lipid particle)
   Genes: RHTO0S_04e04720g or RHTO_01962
   Note: Included by getModelFromHomology

225. diacylglycerol acyltransferase (1-16:1, 2-16:1, 3-18:0), lipid particle, EC 2.3.1.20, 2.3.1.22
   stearoyl-CoA + diglyceride (1-16:1, 2-16:1) -> CoA + triglyceride (1-16:1, 2-16:1, 3-18:0)  (lipid particle)
   Genes: RHTO0S_04e04720g or RHTO_01962
   Note: Included by getModelFromHomology

226. diacylglycerol acyltransferase (1-16:1, 2-18:1, 3-18:0), lipid particle, EC 2.3.1.20, 2.3.1.22
   stearoyl-CoA + diglyceride (1-16:1, 2-18:1) -> CoA + triglyceride (1-16:1, 2-18:1, 3-18:0)  (lipid particle)
   Genes: RHTO0S_04e04720g or RHTO_01962
   Note: Included by getModelFromHomology

227. diacylglycerol acyltransferase (1-18:0, 2-16:1, 3-18:0), lipid particle, EC 2.3.1.20, 2.3.1.22
   stearoyl-CoA + diglyceride (1-18:0, 2-16:1) -> CoA + triglyceride (1-18:0, 2-16:1, 3-18:0)  (lipid particle)
   Genes: RHTO0S_04e04720g or RHTO_01962
   Note: Included by getModelFromHomology

228. diacylglycerol acyltransferase (1-18:0, 2-18:1, 3-18:0), lipid particle, EC 2.3.1.20, 2.3.1.22
   stearoyl-CoA + diglyceride (1-18:0, 2-18:1) -> CoA + triglyceride (1-18:0, 2-18:1, 3-18:0)  (lipid particle)
   Genes: RHTO0S_04e04720g or RHTO_01962
   Note: Included by getModelFromHomology

229. diacylglycerol acyltransferase (1-18:1, 2-16:1, 3-18:0), lipid particle, EC 2.3.1.20, 2.3.1.22
   stearoyl-CoA + diglyceride (1-18:1, 2-16:1) -> CoA + triglyceride (1-18:1, 2-16:1, 3-18:0)  (lipid particle)
   Genes: RHTO0S_04e04720g or RHTO_01962
   Note: Included by getModelFromHomology

230. diacylglycerol acyltransferase (1-18:1, 2-18:1, 3-18:0), lipid particle, EC 2.3.1.20, 2.3.1.22
   stearoyl-CoA + diglyceride (1-18:1, 2-18:1) -> CoA + triglyceride (1-18:1, 2-18:1, 3-18:0)  (lipid particle)
   Genes: RHTO0S_04e04720g or RHTO_01962
   Note: Included by getModelFromHomology

231. diacylglycerol acyltransferase (1-16:0, 2-18:1, 3-18:1), lipid particle, EC 2.3.1.20, 2.3.1.22
   oleoyl-CoA + diglyceride (1-16:0, 2-18:1) -> CoA + triglyceride (1-16:0, 2-18:1, 3-18:1)  (lipid particle)
   Genes: RHTO0S_04e04720g or RHTO_01962
   Note: Included by getModelFromHomology

232. diacylglycerol acyltransferase (1-16:1, 2-16:1, 3-18:1), lipid particle, EC 2.3.1.20, 2.3.1.22
   oleoyl-CoA + diglyceride (1-16:1, 2-16:1) -> CoA + triglyceride (1-16:1, 2-16:1, 3-18:1)  (lipid particle)
   Genes: RHTO0S_04e04720g or RHTO_01962
   Note: Included by getModelFromHomology

233. diacylglycerol acyltransferase (1-16:1, 2-18:1, 3-18:1), lipid particle, EC 2.3.1.20, 2.3.1.22
   oleoyl-CoA + diglyceride (1-16:1, 2-18:1) -> CoA + triglyceride (1-16:1, 2-18:1, 3-18:1)  (lipid particle)
   Genes: RHTO0S_04e04720g or RHTO_01962
   Note: Included by getModelFromHomology

234. diacylglycerol acyltransferase (1-18:0, 2-16:1, 3-18:1), lipid particle, EC 2.3.1.20, 2.3.1.22
   oleoyl-CoA + diglyceride (1-18:0, 2-16:1) -> CoA + triglyceride (1-18:0, 2-16:1, 3-18:1)  (lipid particle)
   Genes: RHTO0S_04e04720g or RHTO_01962
   Note: Included by getModelFromHomology

235. diacylglycerol acyltransferase (1-18:0, 2-18:1, 3-18:1), lipid particle, EC 2.3.1.20, 2.3.1.22
   oleoyl-CoA + diglyceride (1-18:0, 2-18:1) -> CoA + triglyceride (1-18:0, 2-18:1, 3-18:1)  (lipid particle)
   Genes: RHTO0S_04e04720g or RHTO_01962
   Note: Included by getModelFromHomology

236. diacylglycerol acyltransferase (1-18:1, 2-16:1, 3-18:1), lipid particle, EC 2.3.1.20, 2.3.1.22
   oleoyl-CoA + diglyceride (1-18:1, 2-16:1) -> CoA + triglyceride (1-18:1, 2-16:1, 3-18:1)  (lipid particle)
   Genes: RHTO0S_04e04720g or RHTO_01962
   Note: Included by getModelFromHomology

237. diacylglycerol acyltransferase (1-18:1, 2-18:1, 3-18:1), lipid particle, EC 2.3.1.20, 2.3.1.22
   oleoyl-CoA + diglyceride (1-18:1, 2-18:1) -> CoA + triglyceride (1-18:1, 2-18:1, 3-18:1)  (lipid particle)
   Genes: RHTO0S_04e04720g or RHTO_01962
   Note: Included by getModelFromHomology

238. DGPP phosphatase (1-16:0, 2-16:1), vacuolar membrane, EC 3.1.3.4, 3.1.3.81
   H2O + 1,2-diacylglycerol 3-diphosphate (1-16:0, 2-16:1) -> phosphatidate (1-16:0, 2-16:1) + phosphate + H+  (vacuolar membrane)
   Genes: RHTO_05653 or RHTO_06122
   Note: Included by getModelFromHomology

239. PA phosphatase (1-16:0, 2-16:1), vacuolar membrane, EC 3.1.3.4, 3.1.3.81
   phosphatidate (1-16:0, 2-16:1) + H2O -> phosphate + diglyceride (1-16:0, 2-16:1)  (vacuolar membrane)
   Genes: RHTO_05653 or RHTO_06122
   Note: Included by getModelFromHomology

240. DGPP phosphatase (1-16:1, 2-16:1), vacuolar membrane, EC 3.1.3.4, 3.1.3.81
   H2O + 1,2-diacylglycerol 3-diphosphate (1-16:1, 2-16:1) -> phosphate + phosphatidate (1-16:1, 2-16:1) + H+  (vacuolar membrane)
   Genes: RHTO_05653 or RHTO_06122
   Note: Included by getModelFromHomology

241. PA phosphatase (1-16:1, 2-16:1), vacuolar membrane, EC 3.1.3.4, 3.1.3.81
   H2O + phosphatidate (1-16:1, 2-16:1) -> phosphate + diglyceride (1-16:1, 2-16:1)  (vacuolar membrane)
   Genes: RHTO_05653 or RHTO_06122
   Note: Included by getModelFromHomology

242. DGPP phosphatase (1-18:0, 2-16:1), vacuolar membrane, EC 3.1.3.4, 3.1.3.81
   H2O + 1,2-diacylglycerol 3-diphosphate (1-18:0, 2-16:1) -> phosphate + phosphatidate (1-18:0, 2-16:1) + H+  (vacuolar membrane)
   Genes: RHTO_05653 or RHTO_06122
   Note: Included by getModelFromHomology

243. PA phosphatase (1-18:0, 2-16:1), vacuolar membrane, EC 3.1.3.4, 3.1.3.81
   H2O + phosphatidate (1-18:0, 2-16:1) -> phosphate + diglyceride (1-18:0, 2-16:1)  (vacuolar membrane)
   Genes: RHTO_05653 or RHTO_06122
   Note: Included by getModelFromHomology

244. DGPP phosphatase (1-18:1, 2-16:1), vacuolar membrane, EC 3.1.3.4, 3.1.3.81
   H2O + 1,2-diacylglycerol 3-diphosphate (1-18:1, 2-16:1) -> phosphate + phosphatidate (1-18:1, 2-16:1) + H+  (vacuolar membrane)
   Genes: RHTO_05653 or RHTO_06122
   Note: Included by getModelFromHomology

245. PA phosphatase (1-18:1, 2-16:1), vacuolar membrane, EC 3.1.3.4, 3.1.3.81
   H2O + phosphatidate (1-18:1, 2-16:1) -> phosphate + diglyceride (1-18:1, 2-16:1)  (vacuolar membrane)
   Genes: RHTO_05653 or RHTO_06122
   Note: Included by getModelFromHomology

246. DGPP phosphatase (1-16:0, 2-18:1), vacuolar membrane, EC 3.1.3.4, 3.1.3.81
   H2O + 1,2-diacylglycerol 3-diphosphate (1-16:0, 2-18:1) -> phosphate + phosphatidate (1-16:0, 2-18:1) + H+  (vacuolar membrane)
   Genes: RHTO_05653 or RHTO_06122
   Note: Included by getModelFromHomology

247. PA phosphatase (1-16:0, 2-18:1), vacuolar membrane, EC 3.1.3.4, 3.1.3.81
   H2O + phosphatidate (1-16:0, 2-18:1) -> phosphate + diglyceride (1-16:0, 2-18:1)  (vacuolar membrane)
   Genes: RHTO_05653 or RHTO_06122
   Note: Included by getModelFromHomology

248. DGPP phosphatase (1-16:1, 2-18:1), vacuolar membrane, EC 3.1.3.4, 3.1.3.81
   H2O + 1,2-diacylglycerol 3-diphosphate (1-16:1, 2-18:1) -> phosphate + phosphatidate (1-16:1, 2-18:1) + H+  (vacuolar membrane)
   Genes: RHTO_05653 or RHTO_06122
   Note: Included by getModelFromHomology

249. PA phosphatase (1-16:1, 2-18:1), vacuolar membrane, EC 3.1.3.4, 3.1.3.81
   H2O + phosphatidate (1-16:1, 2-18:1) -> phosphate + diglyceride (1-16:1, 2-18:1)  (vacuolar membrane)
   Genes: RHTO_05653 or RHTO_06122
   Note: Included by getModelFromHomology

250. DGPP phosphatase (1-18:0, 2-18:1), vacuolar membrane, EC 3.1.3.4, 3.1.3.81
   H2O + 1,2-diacylglycerol 3-diphosphate (1-18:0, 2-18:1) -> phosphate + phosphatidate (1-18:0, 2-18:1) + H+  (vacuolar membrane)
   Genes: RHTO_05653 or RHTO_06122
   Note: Included by getModelFromHomology

251. PA phosphatase (1-18:0, 2-18:1), vacuolar membrane, EC 3.1.3.4, 3.1.3.81
   H2O + phosphatidate (1-18:0, 2-18:1) -> phosphate + diglyceride (1-18:0, 2-18:1)  (vacuolar membrane)
   Genes: RHTO_05653 or RHTO_06122
   Note: Included by getModelFromHomology

252. DGPP phosphatase (1-18:1, 2-18:1), vacuolar membrane, EC 3.1.3.4, 3.1.3.81
   H2O + 1,2-diacylglycerol 3-diphosphate (1-18:1, 2-18:1) -> phosphate + phosphatidate (1-18:1, 2-18:1) + H+  (vacuolar membrane)
   Genes: RHTO_05653 or RHTO_06122
   Note: Included by getModelFromHomology

253. PA phosphatase (1-18:1, 2-18:1), vacuolar membrane, EC 3.1.3.4, 3.1.3.81
   H2O + phosphatidate (1-18:1, 2-18:1) -> phosphate + diglyceride (1-18:1, 2-18:1)  (vacuolar membrane)
   Genes: RHTO_05653 or RHTO_06122
   Note: Included by getModelFromHomology

254. lysoPA phosphatase (16:0), vacuolar membrane, EC 3.1.3.4, 3.1.3.81
   H2O + 1-acyl-sn-glycerol 3-phosphate (16:0) -> phosphate + 1-monoglyceride (16:0)  (vacuolar membrane)
   Genes: RHTO_05653 or RHTO_06122
   Note: Included by getModelFromHomology

255. lysoPA phosphatase (16:1), vacuolar membrane, EC 3.1.3.4, 3.1.3.81
   H2O + 1-acyl-sn-glycerol 3-phosphate (16:1) -> phosphate + 1-monoglyceride (16:1)  (vacuolar membrane)
   Genes: RHTO_05653 or RHTO_06122
   Note: Included by getModelFromHomology

256. lysoPA phosphatase (18:0), vacuolar membrane, EC 3.1.3.4, 3.1.3.81
   H2O + 1-acyl-sn-glycerol 3-phosphate (18:0) -> phosphate + 1-monoglyceride (18:0)  (vacuolar membrane)
   Genes: RHTO_05653 or RHTO_06122
   Note: Included by getModelFromHomology

257. lysoPA phosphatase (18:1), vacuolar membrane, EC 3.1.3.4, 3.1.3.81
   H2O + 1-acyl-sn-glycerol 3-phosphate (18:1) -> phosphate + 1-monoglyceride (18:1)  (vacuolar membrane)
   Genes: RHTO_05653 or RHTO_06122
   Note: Included by getModelFromHomology

258. DAG lipase (1-16:1, 2-16:1), lipid particle, EC 3.1.1.3
   diglyceride (1-16:1, 2-16:1) + H2O -> H+ + palmitoleate + 1-monoglyceride (16:1)  (lipid particle)
   Genes: RHTO_00361
   Note: Included by getModelFromHomology

259. MAG lipase (1-16:1), lipid particle, EC 3.1.1.23
   H2O + 1-monoglyceride (16:1) -> H+ + palmitoleate + glycerol  (lipid particle)
   Genes: RHTO_03511
   Note: Included by getModelFromHomology

260. DAG lipase (1-16:0, 2-18:1), mitochondrion, EC 3.1.1.3
   H2O + diglyceride (1-16:0, 2-18:1) -> H+ + 1-monoglyceride (16:0) + oleate  (mitochondrion)
   Genes: RHTO_00993
   Note: Included by getModelFromHomology

261. DAG lipase (1-16:1, 2-18:1), mitochondrion, EC 3.1.1.3
   H2O + diglyceride (1-16:1, 2-18:1) -> H+ + oleate + 1-monoglyceride (16:1)  (mitochondrion)
   Genes: RHTO_00993
   Note: Included by getModelFromHomology

262. DAG lipase (1-18:0, 2-18:1), mitochondrion, EC 3.1.1.3
   H2O + diglyceride (1-18:0, 2-18:1) -> H+ + oleate + 1-monoglyceride (18:0)  (mitochondrion)
   Genes: RHTO_00993
   Note: Included by getModelFromHomology

263. DAG lipase (1-18:1, 2-18:1), mitochondrion, EC 3.1.1.3
   H2O + diglyceride (1-18:1, 2-18:1) -> H+ + oleate + 1-monoglyceride (18:1)  (mitochondrion)
   Genes: RHTO_00993
   Note: Included by getModelFromHomology

264. MAG lipase (1-16:0), lipid particle, EC 3.1.1.23
   H2O + 1-monoglyceride (16:0) -> H+ + palmitate + glycerol  (lipid particle)
   Genes: RHTO_03511
   Note: Included by getModelFromHomology

265. MAG lipase (1-18:0), lipid particle, EC 3.1.1.23
   H2O + 1-monoglyceride (18:0) -> H+ + stearate + glycerol  (lipid particle)
   Genes: RHTO_03511
   Note: Included by getModelFromHomology

266. MAG lipase (1-18:1), lipid particle, EC 3.1.1.23
   H2O + 1-monoglyceride (18:1) -> H+ + oleate + glycerol  (lipid particle)
   Genes: RHTO_03511
   Note: Included by getModelFromHomology

267. PE phospholipase A2 (1-16:0, 2-16:1), lipid particle, EC 3.1.1.3
   H2O + phosphatidylethanolamine (1-16:0, 2-16:1) -> H+ + palmitoleate + 1-acylglycerophosphoethanolamine (16:0)  (lipid particle)
   Genes: RHTO_03931
   Note: Identified from homology, manual curation

268. PE phospholipase A2 (1-16:1, 2-16:1), lipid particle, EC 3.1.1.3
   H2O + phosphatidylethanolamine (1-16:1, 2-16:1) -> H+ + palmitoleate + 1-acylglycerophosphoethanolamine (16:1)  (lipid particle)
   Genes: RHTO_03931
   Note: Identified from homology, manual curation

269. lysoPE (1-16:1) oleoyl-CoA acyltransferase, lipid particle, EC 3.1.1.3
   oleoyl-CoA + 1-acylglycerophosphoethanolamine (16:1) -> CoA + phosphatidylethanolamine (1-16:1, 2-18:1)  (lipid particle)
   Genes: RHTO_03931
   Note: Identified from homology, manual curation

270. PE phospholipase A2 (1-16:1, 2-18:1), lipid particle, EC 3.1.1.3
   H2O + phosphatidylethanolamine (1-16:1, 2-18:1) -> H+ + oleate + 1-acylglycerophosphoethanolamine (16:1)  (lipid particle)
   Genes: RHTO_03931
   Note: Identified from homology, manual curation

271. PE phospholipase A2 (1-18:0, 2-16:1), lipid particle, EC 3.1.1.3
   H2O + phosphatidylethanolamine (1-18:0, 2-16:1) -> H+ + palmitoleate + 1-acylglycerophosphoethanolamine (18:0)  (lipid particle)
   Genes: RHTO_03931
   Note: Identified from homology, manual curation

272. PE phospholipase A2 (1-18:1, 2-16:1), lipid particle, EC 3.1.1.3
   H2O + phosphatidylethanolamine (1-18:1, 2-16:1) -> H+ + palmitoleate + 1-acylglycerophosphoethanolamine (18:1)  (lipid particle)
   Genes: RHTO_03931
   Note: Identified from homology, manual curation

273. glycerol kinase, EC 2.7.1.30
   ATP + glycerol -> ADP + glycerol 3-phosphate + H+  (cytoplasm)
   Genes: RHTO_07649
   Note: Included by getModelFromHomology

274. glycerol-3-phosphatase, EC 3.1.3.21
   glycerol 3-phosphate + H2O -> glycerol + phosphate  (cytoplasm)
   Genes: RHTO_04434
   Note: Included by getModelFromHomology

275. diacylglycerol acyltransferase (1-16:0, 2-16:1, 3-16:0), lipid particle, EC 2.3.1.20, 2.3.1.22
   palmitoyl-CoA + diglyceride (1-16:0, 2-16:1) -> CoA + triglyceride (1-16:0, 2-16:1, 3-16:0)  (lipid particle)
   Genes: RHTO0S_04e04720g or RHTO_01962
   Note: Included by getModelFromHomology

276. TAG lipase (1-16:0, 2-16:1, 3-16:0), lipid particle, EC 3.1.1.-, 3.1.1.3
   triglyceride (1-16:0, 2-16:1, 3-16:0) + H2O -> H+ + palmitate + diglyceride (1-16:0, 2-16:1)  (lipid particle)
   Genes: RHTO_00361
   Note: Included by getModelFromHomology

277. diacylglycerol acyltransferase (1-16:0, 2-16:1, 3-16:1), lipid particle, EC 2.3.1.20, 2.3.1.22
   palmitoleoyl-CoA(4-) + diglyceride (1-16:0, 2-16:1) -> CoA + triglyceride (1-16:0, 2-16:1, 3-16:1)  (lipid particle)
   Genes: RHTO0S_04e04720g or RHTO_01962
   Note: Included by getModelFromHomology

278. diacylglycerol acyltransferase (1-16:0, 2-16:1, 3-18:0), lipid particle, EC 2.3.1.20, 2.3.1.22
   stearoyl-CoA + diglyceride (1-16:0, 2-16:1) -> CoA + triglyceride (1-16:0, 2-16:1, 3-18:0)  (lipid particle)
   Genes: RHTO0S_04e04720g or RHTO_01962
   Note: Included by getModelFromHomology

279. diacylglycerol acyltransferase (1-16:0, 2-16:1, 3-18:1), lipid particle, EC 2.3.1.20, 2.3.1.22
   oleoyl-CoA + diglyceride (1-16:0, 2-16:1) -> CoA + triglyceride (1-16:0, 2-16:1, 3-18:1)  (lipid particle)
   Genes: RHTO0S_04e04720g or RHTO_01962
   Note: Included by getModelFromHomology

Subsystem: Glycerolipid metabolism